SynGO synapse annotation of Dlgap4
GO-CAM causal activity model. Organism: Mus musculus.
Rationale: Figure 1: SAPAP4 (DLGAP4) -deficient mice were generated. Figure 2: Confocal imaging showed the number of branching points and path length of apical dendrites was reduced in KO mice as compared to control, with only minor non-significant effect on basal dendrites. There was a slight but significant decrease in the fraction of stubby spines in KO mice, while the relative amounts of mushroom-type and thin spines increased to some extent but not significantly (Fig. 2g). The mean spine density remained unchanged (Fig. 2h). EM corroborated that mean spine density was unchanged, but did find an increase of 70% for the mean area covered by the PSD. By focussing mainly on scaffold proteins and receptor subunits, we observed that the in vivo loss of SAPAP4 does not noticeably alter the molecular composition of the PSD (Fig. 2m). Noteworthy, we did not observe a compensatory increase in the level of other family members. By trend, postsynaptic levels of the NMDAR subunit GluN1 were found to be enlarged. Authors summarised: "Taken together, our findings show that SAPAP4 plays an important role in regulating PSD size, while exhibiting only minor effects on spine density and shape." Figure 3: electrophysiology of CA1 pyramidal neurons in acute hippocampal slices showed impaired synaptic transmission, plasticity and network activity in SAPAP4-deficient mouse brains. LTD was impaired in KO mice, while LTP was not. A significantly higher GluN2B/GluN2A ratio was observed. Authors conclude: "The increased GluN2B/GluN2A ratio at SAPAP4-deficient synapses suggests that SAPAP4 is critically involved in molecular events underlying NMDAR subunit transition and maturation of excitatory synapses." Importantly, authors remark that "While these data may suggest a synaptic function of SAPAP4 that is distinct from that of SAPAP2 and SAPAP3, they may as well reflect regional differences within the brain, such as varying expression levels of other PSD components.". Experimental description: result section: "Fig. 2: Altered dendritic arborisation, synaptic spines and PSDs of CA1 hippocampal neurons from Dlgap4geo/geo mice."
Gene products: Dlgap4

Annotated activities:
1. activity of Dlgap4 [confocal microscopy, electron microscopy, knockout: PMID 30664629]
   part of: modification of postsynaptic structure (occurs in glutamatergic synapse (part of hippocampal formation)) [PMID 30664629]